sigA regulon (part 2 of 2)
Bacillus subtilis 168, CoryneRegNet 7

Regulator gene: BSU_25200, RNA polymerase major sigma-43 factor (sigma-A)

Operon starting at BSU_25230
  - yqxD (BSU_25230), hypothetical protein: site TGGCTGTGCCAAAAGGGAATAATGAAAAACAATAGCATCTTTGTGA and AACAATAGCATCTTTGTGAAGTTTGTATTATAATAAAAAATTGTGAT, experimental (DBTBS), PMID 3298998
Operon starting at BSU_30460
  - ytrA (BSU_30460), transcriptional regulator (GntR family, cell wall antibiotics): site AAAGGATTGACTTTGTGAGTCAAAGTATTTATTGTATTAAGTGTACT, experimental (DBTBS), PMID 10986249
Operon starting at BSU_39520
  - yxeK (BSU_39520), putative monooxygenase: site AGAAAAAATTAATCTTAACTCATTGACAAACGTCCAAGACAAAGGTACATTTTGATTTATTCATATT, experimental (DBTBS), PMID 16513748
Operon starting at BSU_27280
  - yrrT (BSU_27280), putative AdoMet-dependent methyltransferase: site ATAAAATACACAAAGTGTTTTAGTACCTGCTTTTCAGAATATGTGGTATTATAGGAACTGTTCCATCAT, experimental (DBTBS), PMID 16513748
Operon starting at BSU_08830
  - ssuB (BSU_08830), aliphatic sulfonate ABC transporter (ATP-binding protein): site ATTTAAAAAAGAGTTGACATATCGGAATAATTTGAATTAACATGTTATTCAAACAAAAAAAC, experimental (DBTBS), PMID 11251850
Operon starting at BSU_27520
  - cymR (BSU_27520), transcriptional regulator of cysteine biosynthesis: site CCTTCTGCCTCAATGAAAATTCGCTGAAGGTATGTTATAATAACAGTTGGTCTATAAGA, experimental (DBTBS), PMID 16885442
Operon starting at BSU_09320
  - yhcY (BSU_09320), two-component sensor histidine kinase [YhcZ]: site CATCCTACAAGTGAAGCAATGAAATACAAAAAACTGGTATAATCTTAAATACAAGATCAA, experimental (DBTBS), PMID 16816187
Operon starting at BSU_33130
  - liaG (BSU_33110), sensor of antibiotic stress on the cell wall: site CTTCCCTTCCGCACGTATCAATTCGCAAGCTTTTCCTTTATAATAGAATGAATGAGAAGG, experimental (DBTBS), PMID 16816187
- ispA (BSU_24280), farnesyl diphosphate synthase: site CAAATGGCTCTGTCCGAGCGCTTGCTTTTTTCATATAATATGAGGCAACACCCTTGA, experimental (DBTBS), PMID 3087947
Operon starting at BSU_31450
  - kinB (BSU_31450), two-component sensor potassium-binding histidine kinase: site ATATTTTACTTCTAATATTTAGTGTTATAATAGATTCATATTTT, experimental (DBTBS), PMID 8497199
Operon starting at BSU_38590
  - licB (BSU_38590), phosphotransferase system (PTS) lichenan-specific enzyme IIB component: site CTGAGTGTTTATGAAAGCGATTTCATAATATGATGATAGCAACAGC, experimental (DBTBS), PMID 8990303
Operon starting at BSU_28200
  - lonA (BSU_28200), class III heat-shock ATP-dependent LonA protease: site TGCCGTTTATTGTACAAGGATGAAAAAGTTGTATTATAATGGTTCATACTAAAGTCACGGAGGT and TCTTTTCCTTTTTCATATCAGAAAGAAAGGGTATACTACGAGGAGACTGTTTTATAGAAAA, experimental (DBTBS), PMID 7961402
- lrpC (BSU_04250), transcriptional regulator (Lrp/AsnC family): site GAACTGTACTTGTCATTTACAAAAATACCCGAGATAATGTGTACAAAATCAAAAAAGAAGGATGT, experimental (DBTBS), PMID 10913073
Operon starting at BSU_35640
  - lytA (BSU_35640), membrane bound lipoprotein: site AGTTTCATTGTTTCTTAATTTTTCTTTAAAATATAAAATAGGTTGA, experimental (DBTBS), PMID 1357079
- mecA (BSU_11520), adaptor protein controlling oligomerization of the AAA+ protein ClpC: site AAGGTTAAGATGTGGACGGAATGGGTAAAGTGTAGTAAAGTACAATTAATCGGGAGCTTAGATGT, experimental (DBTBS), PMID 8412687
- mta (BSU_36600), transcriptional regulator regulating efflux transporters synthesis (Fur-independent bacillibactin export): site GGGATTGACCCTAACGTTGCGTGATTGTTTACGATAAAAAAGAGG, experimental (DBTBS), PMID 10200972
Operon starting at BSU_27870
  - nadB (BSU_27870), L-aspartate oxidase: site ATAAAAAACTCTTGAGTTTATTTTATCCTTGTGTAAATATAGGTGTCAAGACAGGTGTAAACA, experimental (DBTBS), PMID 8444804
- nasA (BSU_03330), putative nitrate transporter: site CACATGTCTTTTCCAGAAAATAATGGTCCTATATCCTTGATTCAGAAAATGTAAAATAATG, experimental (DBTBS), PMID 7836289
Operon starting at BSU_03320
  - nasB (BSU_03320), assimilatory nitrate reductase (electron transfer subunit NasB): site TTGTGACACGTTTAATGCGTTAACAATGCATTGTGACATAATTTTTAATAGGAGAAAACTTACGAG, experimental (DBTBS), PMID 7836289
Operon starting at BSU_19370
  - odhA (BSU_19370), 2-oxoglutarate dehydrogenase (E1 subunit): site TTTTTTACTATTTTGTGAACAATCAAGGTAGAATCAAATTGCAAACAGTGGTAAAATATCGTTG, experimental (DBTBS), PMID 1508153
Operon starting at BSU_33730
  - opuBA (BSU_33730), choline ABC transporter (ATP-binding protein): site GTAAACTTTTTATTTTATAAACTTTATTCTATAATGGGAAGCATTCAATTGTCTG, experimental (DBTBS), PMID 10216873
- pckA (BSU_30560), phosphoenolpyruvate carboxykinase: site ACACACAAAAAACAATAAATAGTATAGACTATTTGAAAATATATGTTATACTAATTCACAATTAGCAAAACACA, experimental (DBTBS), PMID 15720552
Operon starting at BSU_31490
  - pbpD (BSU_31490), penicillin-binding protein 4: site CTAAATTTAACCTTCTCGTAATCTCAAAAGAATGGTACGATATGGCTAGAATTTAGGAGAAAAGA, experimental (DBTBS), PMID 7961491
Operon starting at BSU_28640
  - pheS (BSU_28640), phenylalanyl-tRNA synthetase (alpha subunit): site AGTGTTGCGCCAAGCGTTGGATTTCTCTATAATAGAACATAAT, experimental (DBTBS), PMID 2127701
Operon starting at BSU_05740
  - phoB (BSU_05740), alkaline phosphatase III (promiscuous, heptaprenylglyceryl phosphate is a substrate): site AAATCGATTAATACTAGCTTAACAGTTTAAAAATATAATTGGGTTGTCA, experimental (DBTBS), PMID 1766385, 16030210, 16291680
Operon starting at BSU_29110
  - phoP (BSU_29110), two-component response regulator: site CGAATTGTCGGAATGTCCTGCTTTCGCTAAAATAAAATCATGAA and TTTCGCTAAAATAAAATCATGAAACATGTTAAGATGACATAAAAT and ATTATCCTAATAAAAAGAGAGAAAGGCTTGCTTAATACAGCCTTTCTCTT, experimental (DBTBS), PMID 14762014, 15205429
Operon starting at BSU_05010
  - phrI (BSU_05020), ICEBs1 mobile element: secreted regulator of the activity of phosphatase RapI: site AAGAATGCATTTTCATATCTGGCTTCGAGAAAAATGTTTGCTGATGTTGAAAATTTTTCGATTGAAGTCG, experimental (DBTBS), PMID 11466295
Operon starting at BSU_24990
  - pstS (BSU_24990), phosphate ABC transporter (phosphate binding lipoprotein): site TTCGGTTCAAACCCTTTTTACATAGAACCTTTACTCTATACGTGTAGGAC, experimental (DBTBS), PMID 9098050
- pta (BSU_37660), phosphotransacetylase: site CTGTTTGAATTTGATTGGAAGAAGAGTATGCTAGTAAAAGAAA, experimental (DBTBS), PMID 10423526
Operon starting at BSU_32510
  - pucA (BSU_32510), xanthine dehydrogenase molybdopterin recruitment factor: site CTTCGTTTGACTCTTTTTACAAATCCTCTTTCTATGTGTTTCATTTT, experimental (DBTBS), PMID 12029039
Operon starting at BSU_32420
  - pucJ (BSU_32430), uric acid permease: site ATCCAATGACACCCCTCGACCGGAACGATATTATGTTACTAAAGTT, experimental (DBTBS), PMID 12029039
Operon starting at BSU_06420
  - purE (BSU_06420), N5-carboxyaminoimidazole ribonucleotide mutase: site TCGATAATATCGTTGACATTATCCATGTCCGTTGTTAAGATAAACATGAAATCAAAACACGACCT, experimental (DBTBS), PMID 3036807
Operon starting at BSU_40300
  - rapG (BSU_40300), response regulator aspartate phosphatase: site TTTTACATAAAATAGAAAGAGGTGTTACTATCAGAATAA, experimental (DBTBS), PMID 16553878
- rapH (BSU_06830), response regulator aspartate phosphatase: site CTTCCTTCTATATTGTTTTCAAAATTTGGGATTGATAGAATATGAC, experimental (DBTBS), PMID 16553878
- rpsD (BSU_29660), ribosomal protein S4 (BS4): site TGGAGGAATGGTTGACTTCAAAACAAATAAATTATATAATGACCTTTGTGTGAAATATTGCAGC, experimental (DBTBS), PMID 1699930
Operon starting at BSU_38410
  - sacX (BSU_38410), negative regulator of SacY: site CTTTTCATACTATTGCTATACAGCCATGAACAGCATAAAATGAACGTTATTACAGTTATCACCACATA, experimental (DBTBS), PMID 1400159
- spo0A (BSU_24220), response regulator, phosphorylated in response to complex YlbF/YmcA/YaaT: site CCCTCTTCACTTCTCAGAATACATACGGTAAAATATACAAAAGAAGATTTTTCGACAA and TTGATCCCTCTTCACTTCTCAGAATACATACGGTAAAATATACAAAAGAAGATT, experimental (DBTBS), PMID 1901572, 11254139
- spo0E (BSU_13640), negative regulatory phosphatase acting on Spo0A-P (sporulation): site AATGAAAATATGTTTACAAATAAAGTATAATCTGTAATAATGCACAATAACCCAATCAAACTTGT, experimental (DBTBS), PMID 1901567
Operon starting at BSU_15310
  - spoIIGA (BSU_15310), protease processing pro-sigma-E: site TCAACATTAATTGACAGACTTTCCCACAGAGCTTGCTTTATACTTATGAAGCAAGAAGGGGAACAGCG, experimental (DBTBS), PMID 2512576
Operon starting at BSU_35750
  - tagA (BSU_35750), N-acetylmannosamine (ManNAc) C4 hydroxyl of a membrane-anchored N-acetylglucosaminyl diphospholipid (GlcNAc-pp-undecaprenyl, lipid I) glycosyltransferase: site TAATGTTAATCCTTTGTTGAAGATTTATGTTAAAATATAAGGTAGCT, experimental (DBTBS), PMID 7581998
Operon starting at BSU_40780
  - tetL (BSU_40780), tetracycline resistance leader peptide: site AAAGTAAAAGTTTAATCCTTAGTCTATATATAATAAGATCATATCAATCAAATGTAGGGGGAG, experimental (DBTBS), PMID 2844262
- thrS (BSU_28950), threonyl-tRNA synthetase: site GCGATCGTGTTGATTTTTTGGATTGAACAATTTATAATACATAGGAGATTAAGAAAGACACA, experimental (DBTBS), PMID 8288542
Operon starting at BSU_28090
  - valS (BSU_28090), valyl-tRNA synthetase: site AGATGATTGACGAATCAAAAACACTTTTACTATAATAAAGAACATAAATAA, experimental (DBTBS), PMID 9098041
- xynA (BSU_18840), secreted endo-1,4-beta-xylanase: site ATTACAAATACTTTTAATATTTGCTCATGAATTCGTGGTATTATACTGAAGGGGACGATC, experimental (DBTBS), PMID 8628241
Operon starting at BSU_02890
  - yceC (BSU_02890), putative stress adaptation protein (tellurite resistance): site TCGTCAATTATTCTTAACTTTTACGAAACTTTGATATAATAACAAAC, experimental (DBTBS), PMID 11866510
Operon starting at BSU_07880
  - yfkJ (BSU_07880), protein-tyrosine-phosphatase: site GACATCAGTTGAAAAGAAAATGAACATCCTACTAAGATATTCATGAAGGTTT, experimental (DBTBS), PMID 11532142
Operon starting at BSU_15970
  - ylxM (BSU_15970), component of the signal recognition particle (SRP) protein-targeting pathway: site GATAAAAACTTGACAGTGTCATTAAAACCGTGTAAACTAAGTTATCGTAAAGGGATTTGACT, experimental (DBTBS), PMID 8335643
- pyrG (BSU_37150), CTP synthetase: site AAAACGATCTTGACTTTCATAGTCGAACTATGTAGTATGTATTTTGGGCTCTT, experimental (DBTBS), PMID 15252202
- ezrA (BSU_29610), negative regulator of FtsZ ring formation: site GCACAAAAAGTTTTTGATTTCTGGTCAAAAAATGTTTGTTACATGGTATCATAATAACAATGAAAACGACAGTTTTTC and AAAATGTTTGTTACATGGTATCATAATAACAATGAAAACGACAGTTTTTCTCAATACATATCCTGAAATCTTTCT, experimental (DBTBS), PMID 15317798
- lytE (BSU_09420), cell wall dl-endopeptidase; phosphatase-associated protein (major autolysin): site GACTATTTCTGATGGGAATCTATCCTTATAATAGAAATCAAATAAG, experimental (DBTBS), PMID 9573210
Operon starting at BSU_37320
  - fnr (BSU_37310), transcriptional regulator of anaerobic metabolism (FNR/CAP family): site TTAGTTTTTTCTCGATGGGTACAAATCAATTCACGTTACAATAAACACACAACGTGACTTTCTTCG, experimental (DBTBS), PMID 8846791
  - narK (BSU_37320), nitrite extrusion permease: site ACGTGTGATGTAATTCACAATCCTGTTTGGCTAGTTTTTGTATGATAAGACTGATTATTG, experimental (DBTBS), PMID 8846791
- phoD (BSU_02620), secreted phosphodiesterase (endo-hydrolysis at non-specific sites throughout the cell wall teichoic acid polymer): site CACTTCTTCACAGTCGTTTAACAATGATTTCCTATAATGGAGACGATCAA, experimental (DBTBS), PMID 10094677
- sipS (BSU_23310), type I signal peptidase: site ACCAAGCTGAGAAACGAACCCAATTAGTATGTAATCAAAATTAAGTAAA, experimental (DBTBS), PMID 8951809
- ydfJ (BSU_05430), putative proton metabolite efflux transporter: site CATGCCCGAATGTACGTTTTTTTCATTTCATTGTCAACTACAATGAGAAAGAATGTGATCAAGC, experimental (DBTBS), PMID 15941986
Operon starting at BSU_37500
  - speE (BSU_37500), spermidine synthase; polyamine metabolism: site CAGAACAGGACGCATCTTTACTTTTTCCCCGCCATCCTCTATACTTTTTCCTTAGGTGAAAATGA, experimental (DBTBS), PMID 9723923
- abnA (BSU_28810), arabinan-endo-1,5-alpha-L-arabinase: site CTATTTTTTTGTCTGTACAAATTACAGCATAGTGACTACAATAAAGGGGATACCG, experimental (DBTBS), PMID 14973026
Operon starting at BSU_01810
  - adaA (BSU_01810), methylphosphotriester-DNA alkyltransferase and transcriptional regulator (AraC/XylS family): site ACATTCTAACCACCTTATTTTTTTCTATTTATGAGGTTATAGTGTAGTTATCAAGAATGCTAAACGG, experimental (DBTBS), PMID 8376346
- ald (BSU_31930), L-alanine dehydrogenase (NAD-dependent): site TTTCTTAATCAAACAAAGAATTTTCCAAAATATCAAGCTACACTAAAAATATCACATATACAGGAGGA, experimental (DBTBS), PMID 8226620
- alkA (BSU_01800), DNA-3-methyladenine glycosylase; prophage 1 region: site GCAAGATAACAAAATGAGTAAAGATGATTATGTGATAAACTAATTTCAACCAGCGTGAGTTTTCT, experimental (DBTBS), PMID 8376346
Operon starting at BSU_36010
  - alsS (BSU_36010), alpha-acetolactate synthase: site GAATCGATATTGGAGGTCAATTTCCAAAGAGTGTATAGTGAAACTTATCACAAGATATTTAAA, experimental (DBTBS), PMID 7685336
Operon starting at BSU_23580
  - ansA (BSU_23580), exported L-asparaginase: site ATAATAATGTCTTGCGTATTTTATTTTCCGTGTCTATAATTGCATTAAAAGTATGCGAAAAGCG, experimental (DBTBS), PMID 1711029
- aprE (BSU_10300), serine alkaline protease (Ca(2+)-dependent subtilisin E): site CTCAAAAAAATGGGTCTACTAAAATATTATTCCATCTATTACAATAAATTCACAGAATAGTCTTTTAAG, experimental (DBTBS), PMID 2447063, 2447062, 2496113
- aprX (BSU_17260), alkaline serine protease: site ACTTACCAAACCTATCATCTGTTCATAGAGTATACAGAGAACCTTATAA, experimental (DBTBS), PMID 10589719
Operon starting at BSU_28800
  - araA (BSU_28800), L-arabinose isomerase: site AAAGATTGACAGTATAATAGTCAATTACTATAATAAAATTGTTCGT, experimental (DBTBS), PMID 9084180
- araE (BSU_33960), arabinose-related compounds permease: site AACATTGACAGAAAATGCAAACAAGATTATTCTATATTTGTACG, experimental (DBTBS), PMID 9401028
- araR (BSU_33970), transcriptional repressor of the ara regulon (LacI family): site AATGTTTTCTTACAAAGAACGCTGTGATATACTGAAATTTGTCCGT, experimental (DBTBS), PMID 9401028
- arfM (BSU_37290), transcriptional regulator: site AGGCTGTGAAATACATCACTGCTGTACAGGCTCAGTCGAGCTACACTAAAGCTATCCTT, experimental (DBTBS), PMID 8846791, 11698370
Operon starting at BSU_25810
  - arsR (BSU_25810), transcriptional regulator (ArsR-arsenate); skin element: site TGCTTGCATTATTTTAAAAATCATGAGTATAATAAATACATCAA, experimental (DBTBS), PMID 9537360
Operon starting at BSU_16730
  - asd (BSU_16750), aspartate-semialdehyde dehydrogenase: site AATTCGGTCATCACCCGCATATTCTATGGTAAAATAAAACGTAAAATCATAGTCAAATC, experimental (DBTBS), PMID 8098035
- bglC (BSU_03410), aryl-phospho-beta-d-glucosidase: site AGAAATTAGGTTGATAGACAATCATGAGAAAGATTTTTACAATGAGTTCGTGCTCATAAGAAGTGTA, experimental (DBTBS), PMID 3106328
Operon starting at BSU_39270
  - bglP (BSU_39270), phosphotransferase system (PTS) beta-glucoside-specific enzyme IIBCA component: site AAAATGAAAGCGTTGACATCTCACGAATCTAGTGCTAAAGTATACCTACA, experimental (DBTBS), PMID 7883710
- citB (BSU_18000), aconitate hydratase (bifunctional aconitase): site AAAAACATTGATATTTACTTATGTATGATTTTGTTTTAATATGAAATTGTGAGAAAATTGTGATGG, experimental (DBTBS), PMID 1310745
- citR (BSU_09430), transcriptional regulator CitR (LysR family): site CCCTATCCTTTTCTGTTATTATAGTAAATATAATATTTAAAAAATAATCAATATTTTAAAGGGAA, experimental (DBTBS), PMID 8045899
- clpP (BSU_34540), ATP-dependent Clp protease proteolytic subunit; Maxwell's demon: site AGGCCAGCTTTTTGTTTGACCTTTATTGACCAAAAATGTATCATGTAACTACATACTTACCTAAAAGGTG, experimental (DBTBS), PMID 9643546
- clpX (BSU_28220), protein unfolding ATPase required for presentation of proteins to proteases; Maxwell's demon: site AACACATTGTTACCGTCTTTTTGGAAAGTATGGTAAAATGCAATACATAC, experimental (DBTBS), PMID 8973311
Operon starting at BSU_31680
  - comA (BSU_31680), two-component response quorum-sensing regulator: site CGGAAACGACTTGGCACAGGCCAAGTCTTTTTTATAAAATGGAAAAGAGTGAGTAAAAGGGA, experimental (DBTBS), PMID 2507523
- comC (BSU_28070), membrane prepilin peptidase: site TTGAATATTCCCAATTGGAGCTCAGGATGTCCATTTTGCTACAATCCATACCAGAACTCAATGAGTAAA, experimental (DBTBS), PMID 1694528
Operon starting at BSU_25590
  - comEA (BSU_25590), membrane bound high-affinity DNA-binding receptor: site ATGCTTTTTTATGCTTTTGCAGTACAGACGAACGTATGACATACTCGTCTACACATGAAACTGCTTTTT, experimental (DBTBS), PMID 7968523
Operon starting at BSU_24730
  - comGA (BSU_24730), membrane associated ATPase of the pilin platform for DNA competence: site ACGTTTTCCCTGTTTGATTACCTTTTCTTCTTTTTCTACAATATGCGTTGAAAGGAGAGGGAATCA, experimental (DBTBS), PMID 2507524
Operon starting at BSU_33010
  - cssR (BSU_33010), folding stress-sensitive two-component response regulator: site TATGAAAATTGCCTGCCGTATGTTAAAACTAGTTTATAATGACGTTGAAAGGATGTG and TCATCCTACATCTTCCTCGCTCTTTTTCTCTTCCTTTCTTCCCTTAACCATATCATAAACAAACATTGTGGG, experimental (DBTBS), PMID 12270824
Operon starting at BSU_00830
  - ctsR (BSU_00830), transcriptional regulator of class III stress genes: site CGAGAAAGTTGAAAATTCTCGAGAAACGGCTTATAGTAAGATTAAAGTCAAA, experimental (DBTBS), PMID 8793870
Operon starting at BSU_35500
  - degS (BSU_35500), two-component sensor histidine kinase [DegU]: site ATTCGTACAGTCTTTAGAATTTTTGTGCGTATTTTGGTATCATAAAGAGTAGATAGTATATAAAAAT, experimental (DBTBS), PMID 1688843
Operon starting at BSU_32000
  - dhbA (BSU_32000), 2,3-dihydro-2,3-dihydroxybenzoate dehydrogenase: site ATATTTGACTGTCACATGACATTTGGATATGATTATTTTT, experimental (DBTBS), PMID 8550523
Operon starting at BSU_15180
  - divIB (BSU_15240), cell-division initiation protein: site TGATTCAAGTTCTGACTGAAGCTGTTCATATGACATACTGTAAGCAAACGAACAAACGGCATCA, experimental (DBTBS), PMID 8106328
Operon starting at BSU_00010
  - dnaA (BSU_00010), chromosomal replication initiator informational ATPase: site TTGTGACAACCATTGCAAGCTCTCGTTTATTTTGGTATTATATTTGTGTTTTAACTCTTGATTAC, experimental (DBTBS), PMID 2846289, 2987848
Operon starting at BSU_08630
  - fabL (BSU_08650), enoyl-acyl carrier protein reductase III: site ACCTGGTATGGAATATTTCAGTGTTTTTCGGTAAAGTAAAACAAGTGT and TTGATTGGCCTTCTTCGTTCAAATAAGGCATAATTTGCTGAAAGG, experimental (DBTBS), PMID 10463184
- gabP (BSU_06310), gamma-aminobutyrate (GABA) permease; proline permease: site AAACTGTATATTTATGATAGAGTTTCAATTATCATAATATTCAGTAATGA and AATTTTCGACAAACTGTATATTTATGATAGAGTTTCAATTATCATAATA, experimental (DBTBS), PMID 8951816
- glpD (BSU_09300), sn-glycerol-3-phosphate oxidase (FAD-dependent): site GCAGCTATGGCTTTTAAATAAAGTAATACTATGGTATAATGGTTACAAGTTAATAAGAACGGTC, experimental (DBTBS), PMID 1809833
Operon starting at BSU_28170
  - hemA (BSU_28170), glutamyl-tRNA reductase: site TTTTAAAATCTGTTCACATTTTGTGAAAGAAACTATGTTATAATTATTATAAATAATGAGTTCTATGT, experimental (DBTBS), PMID 1672867
Operon starting at BSU_29140
  - icd (BSU_29130), isocitrate dehydrogenase: site GCCTCTTGTTCAGACATCAAAATTGGGTTACACTTTAAATTGAATGTTAGGAAAAATCATTTT, experimental (DBTBS), PMID 8045899
  - citZ (BSU_29140), citrate synthase II: site TATAGGTAAACATTTAACAAATGTCTGATTATTGTTTATAATGAGAATAGGCTTAAACTTAAATAA, experimental (DBTBS), PMID 8045899
- abrB (BSU_00370), transcriptional regulator for transition state genes (AbrB-SurF): site TCTTACAATCAATAGTAAACAAAATGATTGACGATTATTGGAAACCTTGTTATGCT and TAGTAAACAAAATGATTGACGATTATTGGAAACCTTGTTATGCTATGAAGGTAAGGAT, experimental (DBTBS), PMID 3145384
- ackA (BSU_29470), acetate kinase: site CAAGTTGACTTGAAAAGCCGACATGACAATGTTTAAATGGAAAAGTCAGA, experimental (DBTBS), PMID 8226682
- acsA (BSU_29680), acetyl-CoA synthetase: site GGTTTATATTTTAAAAATTGAGAAGAATATGAATATATACTATAATAATTGTGACAACTTCAGCAAAGGG, experimental (DBTBS), PMID 7913927
Operon starting at BSU_29690
  - acuA (BSU_29690), protein acetyltransferase (acetylates AcsA): site AAAATATAAACCATGTTGAAAACGCTTTATAATTTGGTATTCTTAAAGAAGGCATGTATTTTTGATA, experimental (DBTBS), PMID 7913927
Operon starting at BSU_10620
  - addB (BSU_10620), ATP-dependent deoxyribonuclease (subunit B): site ACCAATAGATCAGATTGGTCATTTTCGTCAACATTCGATAAAATATAGAGAGATAAAAAGAGAGGGGT, experimental (DBTBS), PMID 7746142
Operon starting at BSU_40090
  - ahpC (BSU_40090), alkyl hydroperoxide reductase (small subunit): site TATGGCTTGACAAAAAATATATATTAATTAATAATTCATATATAATT, experimental (DBTBS), PMID 8932314
- amhX (BSU_03010), putative amidohydrolase: site TTAATTATTCTGAATAGTAGCAATATGTGCTATATTATATACAGCCTATCTTCCTGTTT, experimental (DBTBS), PMID 8768514
- amyE (BSU_03040), alpha-amylase: site TTCACTCTGCCAAGTTGTTTTGATAGAGTGATTGTGATAATTTTAAATGTAAGCGTTAACAAAATTC, experimental (DBTBS), PMID 3123701
- antE (BSU_25220), hypothetical protein: site CTTTTGTATTTATTAACAAATGATGGTAAAATTTCTTCAGGAG, experimental (DBTBS), PMID 9864351
Operon starting at BSU_11190
  - argC (BSU_11190), N-acetylglutamate gamma-semialdehyde dehydrogenase: site AATATACGATTGAATTAATTTTTATTCATGTTATAATGTTAAATAATTTCACAAAGACCAA, experimental (DBTBS), PMID 7511775, 3106155
Operon starting at BSU_39080
  - bglS (BSU_39070), endo-beta-1,3-1,4 glucanase: site TTTCCCTGATGATATTGACCTAGTACAAAAAGAATGTACAATCAAGATATAGT, experimental (DBTBS), PMID 8606172
Operon starting at BSU_26590
  - blt (BSU_26590), efflux transporter (promiscuous, acetylated polyamines efflux): site CTCCTTGACTATACGGTAACCATATACCTTATGATTTGATTGTAC, experimental (DBTBS), PMID 10200972
Operon starting at BSU_24000
  - bmr (BSU_24010), multidrug-efflux transporter: site TCCGTTGACTCTCCCCTAGGAGGAGGTCTTACAGTATAAGGGATA, experimental (DBTBS), PMID 10200972
Operon starting at BSU_14100
  - ccpC (BSU_14140), transcriptional repressor of citB and citZ: site GGGCTTGAATAAGAAACTAAGATTTTATTAGAATGGGAGATAAGAAAAACTTAT, experimental (DBTBS), PMID 11985717
Operon starting at BSU_25300
  - cdd (BSU_25300), cytidine/deoxycytidine deaminase: site TTTTTAGAAATGGGCGTGAAAAAAAGCGCGCGATTATGTAAAATATAAAGTGAT, experimental (DBTBS), PMID 6330116, 2526291
- citA (BSU_09440), citrate synthase I: site CCCTTTAAAATATTGATTATTTTTTAAATATTATATTTACTATAATAACAGAAAAGGATAGGGGG, experimental (DBTBS), PMID 8045899
Operon starting at BSU_07610
  - citM (BSU_07610), transporter of divalent metal ions/citrate complexes: site ACAAAAAAACCAAATTATTTACTTGCGGTTGGTTTTCCCATACGATGGCAAAAAGGCAAG, experimental (DBTBS), PMID 10972810
- clpE (BSU_13700), ATP-dependent Clp protease (class III stress gene): site TGGTTTGAATGCCGTTAAGTTTGCCGTATACTAATAGTCAAAG and AGACTTGAAAGTCAAAGATAGTCAGAGTATACTATTAATCAAAG, experimental (DBTBS), PMID 10320580
Operon starting at BSU_16140
  - codV (BSU_16140), site-specific tyrosine recombinase for chromosome partitioning: site GTATTGATTGCAACCTGAGCGCGATTTGTGATACCATTTAAAAGCCCTT, experimental (DBTBS), PMID 7783641
Operon starting at BSU_35470
  - comFA (BSU_35470), ATP-dependent helicase competence protein: site TATTTTAATAGTTGGACAGAAAATATTCATTCAGGCATACTGTTTCGAAAGGAGGCGTGCTATGT, experimental (DBTBS), PMID 8412657
- comK (BSU_10420), competence transcription factor (CTF): site AAATGTTAAAAAAACCTGTCGTTTTACAAAAACAGATGATAGATTATTAGTATAAATTTTGCAGAAAAA, experimental (DBTBS), PMID 8196543
Operon starting at BSU_31710
  - comQ (BSU_31710), isoprenyl transferase (pre-ComX modification): site AAAAACGAAAAACCTGCTGTCCTTTAAATGTCCCATTTAGTAAAATGGAATGGGAGGGGGGAAGTCGTT, experimental (DBTBS), PMID 1715859
- csbA (BSU_35180), conserved membrane protein of unknown function: site ACGATTGTCCGATTCTTCATTTTTTACTATAATCAGATCAGATG, experimental (DBTBS), PMID 1744042
- cspB (BSU_09100), major cold-shock protein, RNA helicase co-factor, RNA co-chaperone: site AATTTCAATAAGCAGTTGTTTTTTCTGAAGATTACTGGTAGAGTAAAGGTAATTATTTTTGTTCGAAC, experimental (DBTBS), PMID 1400185
- ctaA (BSU_14870), heme-A synthase: site GGAATTGCCACAAAACACATATTCGCTTACACTTGGAACGTATATAAA, experimental (DBTBS), PMID 11325953
Operon starting at BSU_38760
  - cydA (BSU_38760), cytochrome bb' ubiquinol oxidase (subunit I): site GGCTTTATTTTTGAAATGAATCGTTGTAAAGTACTTAATATGAACCAG, experimental (DBTBS), PMID 9852001
Operon starting at BSU_15570
  - cysH (BSU_15570), (phospho)adenosine phosphosulfate reductase: site AGTCGGGTTGACTTATGTTAGAATTGTGCTAAAATTTACTACAAATCTAAAAACT, experimental (DBTBS), PMID 11004190
- cysK (BSU_00730), cysteine synthase: site AAGTGATTGACAAAAAATTTTGAAATTGATAGATTATATACATAATACC, experimental (DBTBS), PMID 11445163
Operon starting at BSU_04450
  - dctP (BSU_04470), C4-dicarboxylate transport protein: site TCATAAACTTCCCCAGACTGTATGAAAACGCTATCATTCTAGTAAGAAAG, experimental (DBTBS), PMID 10708364
- degQ (BSU_31720), pleiotropic regulator: site TTTGCATACTTTTCGGTGAAAAATGAGCCGAAAGCAGACACACTATTAGTAACAGATCAAATACCTAG, experimental (DBTBS), PMID 3007431
